Pathway: heme A biosynthesis
Organism: Bacillus cereus (strain AH820)

Class: Porphyrin-containing compound metabolism

Sub-pathway: heme A from heme O
Step 1 of 1: Heme A synthase, gene ctaA (BCAH820_3961), UniProt B7JK34, EC 1.17.99.9
  Fe(II)-heme o + 2 A + H2O => Fe(II)-heme a + 2 AH2 [RHEA:63388]
  Cofactors: heme b
  Location: Cell membrane; Multi-pass membrane protein
  Evidence for the pathway: by sequence model
